MNXR169173: reaction in the MetaNetX namespace

Reaction: CMP + a ganglioside GM1b + H(+) = CMP-N-acetyl-beta-neuraminate + a ganglioside GA1
Mass and charge balanced.
Compounds:
- CMP (MNXM1103302; chebi:60377), C9H12N3O8P, charge -2, SMILES NC1=NC(=O)N([C@@H]2O[C@H](COP(=O)([O-])[O-])[C@@H](O)[C@H]2O)C=C1
- a ganglioside GM1b (MNXM162361; chebi:90151), C41H66N3O31*2, charge -1, SMILES [*]C(=O)N[C@@H](CO[C@@H]1O[C@H](CO)[C@@H](O[C@@H]2O[C@H](CO)[C@H](O[C@@H]3O[C@H](CO)[C@H](O)[C@H](O[C@@H]4O[C@H](CO)[C@H](O)[C@H](O[C@]5(C(=O)[O-])C[C@H](O)[C@@H](NC(C)=O)[C@H]([C@H](O)[C@H](O)CO)O5)[C@H]4O)[C@H]3NC(C)=O)[C@H](O)[C@H]2O)[C@H](O)[C@H]1O)[C@@H]([*])O
- H(+) (MNXM1; mnx:PROTON), H, charge 1, SMILES [H+]
- CMP-N-acetyl-beta-neuraminate (MNXM1103953; chebi:57812), C20H29N4O16P, charge -2, SMILES CC(=O)N[C@H]1[C@H]([C@H](O)[C@H](O)CO)O[C@](OP(=O)([O-])OC[C@H]2O[C@@H](N3C=CC(N)=NC3=O)[C@H](O)[C@@H]2O)(C(=O)[O-])C[C@@H]1O
- a ganglioside GA1 (MNXM162363; chebi:88069), C30H50N2O23*2, charge 0, SMILES [*]C(=O)N[C@@H](CO[C@@H]1O[C@H](CO)[C@@H](O[C@@H]2O[C@H](CO)[C@H](O[C@@H]3O[C@H](CO)[C@H](O)[C@H](O[C@@H]4O[C@H](CO)[C@H](O)[C@H](O)[C@H]4O)[C@H]3NC(C)=O)[C@H](O)[C@H]2O)[C@H](O)[C@H]1O)[C@@H]([*])O

The same reaction in each source database:
- Rhea 48244: a ganglioside GA1 + CMP-N-acetyl-beta-neuraminate = a ganglioside GM1b + CMP + H(+)
